Pathway figure: Illustration summarising the major tumour procoagulant effects in pancreatic cancer
Paper: The relationship between pancreatic cancer and hypercoagulability: a comprehensive review on epidemiological and biological issues. Elena Campello, et al. Br J Cancer. 2019 Aug 27;121(5):359-371. PMC6738049, F1
Candidate Homo sapiens genes, from OCR of the figure and alias matching: TF, HPSE, PDPN, TFPI
Candidate Mus musculus genes, from OCR of the figure and alias matching: te, Hpse, Pdpn, Mv, Tfpi

Caption: Illustration summarising the major tumour procoagulant effects in pancreatic cancer. (1) Tissue factor (TF) expression and release of TF-positive microvesicles (TF + MV) (2) TF triggers the extrinsic pathway of coagulation leading to thrombin (FIIa) generation. (3) Heparanase (HPSE) removes glycocalyces containing tissue factor pathway inhibitor (TFPI), thereby enhancing TF activity. (4) Tumour-derived mucin and podoplanin (PDPN) activate platelets, which express phosphatidylserine (PS) on their surfaces (5), facilitating prothrombinase complex assembly and thrombin generation. Activated platelets present adhesion molecules that facilitate endothelial-platelet and platelet–leukocyte interactions that contribute to generation of platelet-rich microthrombi (6). Activated neutrophils release neutrophil extracellular traps (NETs) (7) that create a matrix for blood cell and MV adhesion which promote thrombosis and impair blood flow. Cell-free DNA (cfDNA) released from tumour cells or neutrophils provides a negatively charged surface that promotes activation of factor XII (FXII) (8). FXIIa initiates the intrinsic pathway of coagulation, providing an additional source of thrombin. Plasminogen activator inhibitor 1 (PAI1)—a potent inhibitor of fibrinolysis – can be released by pancreatic tumour cells, as well as by activated platelets (9)
